4,4-dimethyl-14alpha-formyl-5alpha-cholesta-8-en-3beta-ol (cpd25357) in ModelSEED biochemistry

formula C30H50O2, charge 0, mass 442.0; SMILES CC(C)CCC[C@@H](C)[C@H]1CC[C@@]2(C=O)C3=C(CC[C@]12C)[C@@]1(C)CC[C@H](O)C(C)(C)[C@@H]1CC3; InChIKey MKMLAQLNFVFNRK-PUXRVUTHSA-N

MetaCyc CPD-8608

Formed in:
- NADPH + O2 + H+ + 4,4-dimethyl-14alpha-hydroxymethyl-5alpha-cholesta-8-en-3beta-ol => 2 H2O + NADP + 4,4-dimethyl-14alpha-formyl-5alpha-cholesta-8-en-3beta-ol (rxn26784, EC 1.14.13.70)
- O2 + Reduced flavin + 4,4-dimethyl-14alpha-hydroxymethyl-5alpha-cholesta-8-en-3beta-ol <=> 2 H2O + H+ + Flavin + 4,4-dimethyl-14alpha-formyl-5alpha-cholesta-8-en-3beta-ol (rxn43647)
Consumed in:
- NADPH + O2 + 4,4-dimethyl-14alpha-formyl-5alpha-cholesta-8-en-3beta-ol => H2O + NADP + Formate + 4,4-dimethyl-5-alpha-cholesta-8,14-dien-3-beta-ol (rxn26786, EC 1.14.13.70)
- O2 + Reduced flavin + 4,4-dimethyl-14alpha-formyl-5alpha-cholesta-8-en-3beta-ol <=> H2O + Formate + 2 H+ + Flavin + 4,4-dimethyl-5-alpha-cholesta-8,14-dien-3-beta-ol (rxn48297)